gpd1a, glycerol-3-phosphate dehydrogenase 1a (Danio rerio)

Lipid-related gene in the LIPID MAPS Proteome Database (LMP011953). Gene ID 550404. UniProt Q567A1.

Synonyms: zgc:112197
Catalytic Activity: sn-glycerol 3-phosphate + NAD(+) = glycerone phosphate + NADH.
Similarity: Belongs to the NAD-dependent glycerol-3-phosphate dehydrogenase family.
GO function: glycerol-3-phosphate dehydrogenase [NAD+] activity (IEA); NAD binding (IEA)
GO process: carbohydrate metabolic process (IEA); glycerol-3-phosphate catabolic process (IEA)
GO component: glycerol-3-phosphate dehydrogenase complex (IEA)
Domains: 6-phosphogluconate dehydrogenase, C-terminal-like; Dehydrogenase, multihelical; Glycerol-3-phosphate dehydrogenase, NAD-dependent; Glycerol-3-phosphate dehydrogenase, NAD-dependent, C-terminal; Glycerol-3-phosphate dehydrogenase, NAD-dependent, N-terminal; Glycerol-3-phosphate dehydrogenase, NAD-dependent, eukaryotic; NAD(P)-binding domain